A mathematical model

Component ShcGS
  values: ShcGS = 0
  d(ShcGS)/dtime = v13 - v12
Component RasGDP
  values: RasGDP = 19800
  d(RasGDP)/dtime = v15 - v12
Component Ras_ShcGS
  values: Ras_ShcGS = 0
  d(Ras_ShcGS)/dtime = v12 - v13
Component RasGTP
  values: RasGTP = 200
  d(RasGTP)/dtime = v13 - v14 - v16
Component GAP
  values: GAP = 15000
  d(GAP)/dtime = v15 - v14
Component Ras_GAP
  values: Ras_GAP = 0
  d(Ras_GAP)/dtime = v14 - v15
Component Ras_Raf
  values: Ras_Raf = 0
  d(Ras_Raf)/dtime = v16
Component v12
  values: k12 = 0.0163 first order rate constant, kn12 = 10 first order rate constant
  v12 = k12 * RasGDP * ShcGS - kn12 * Ras_ShcGS
Component v13
  values: k_13 = 15 first order rate constant
  v13 = k_13 * Ras_ShcGS
Component v14
  values: k14 = 0.005 first order rate constant, kn14 = 60 first order rate constant
  v14 = k14 * RasGTP * GAP - kn14 * Ras_GAP
Component v15
  values: k15 = 720 first order rate constant
  v15 = k15 * Ras_GAP
Component v16
  values: k16 = 0.0012 first order rate constant, kn16 = 3 first order rate constant
  v16 = k16 * RasGTP - kn16 * Ras_Raf

This is Differential Feedback Regulation of the MAPK Cascade Underlies the Quantitative Differences in EGF and NGF Signalling in PC12 Cells (CellML model, repository Niloofar-Sh/EGFR_MAPK).

Publication: PMID 11024454

This is the initial translation of the model into CellML. Concentrations have no dimensions in order to balance units. The percentage activation variables used to produce the graphs in the paper have not yet been added to this model. The model can therefore run in Opencell and COR but does not reproduce the figures in the paper.
ABSTRACT: Although epidermal growth factor (EGF) induces transient activation of Ras and the mitogen-activated protein kinase (MAPK) cascade in PC12 cells, whereas nerve growth factor (NGF) stimulates sustained activation, the basis for these contrasting responses is not known. We have developed a computer simulation of EGF-induced MAPK cascade activation, which provides quantitative evidence that feedback inhibition of the MAPK cascade is the most important factor in determining the duration of cascade activation. Hence, we propose that the observed quantitative differences in EGF and NGF signalling can be accounted for by differential feedback regulation of the MAPK cascade.
The complete original paper reference is cited below:
Differential feedback regulation of the MAPK cascade underlies the quantitative differences in EGF and NGF signalling in PC12 cells, Frances A. Brightman, David A. Fell, 2000,Federation of European Biochemical Societies Letters, 482(3), 169-174. PubMed ID: 11024454